Curated chemical-gene interactions, Comparative Toxicogenomics Database
Organism: Rattus norvegicus

The compound results in decreased activity of protein:
- Ache (PMID 31981688)

Effects on cell and tissue processes:
- the compound results in decreased apoptotic chromosome condensation, in Hippocampus, Neurons (PMID 31981688)
- the compound results in decreased respiratory system process, in Lung (PMID 31981688)
- the compound results in increased saliva secretion, in Mouth (PMID 31981688)

Compound: carbophenothion (MeSH C006901)
